Ligand: montelukast
Type: synthetic organic, approved drug

Targets:
- CysLT1 receptor [CYSLTR1] (antagonist, selective; pKi 8.6; human; PMID 11996896)
- CysLT1 receptor [CYSLTR1] (antagonist; pIC50 8.6; human; against 33nM LTD4 Ca2+ mobilization assay in HEK-293; PMID 10462554)
- CysLT1 receptor [CYSLTR1] (antagonist, selective; pIC50 8.3-8.6; human; PMID 10391245, 10462554)
- GPR17 [Gpr17] (antagonist; pIC50 7.2; mouse; PMID 18974869)